Hydrogen sulfide biosynthesis in Desulfovibrio desulfuricans (strain ATCC 27774 / DSM 6949 / MB)

Class: Sulfur metabolism

Sub-pathway: sulfite from sulfate
Step 1 of 3: Sulfate adenylyltransferase, gene sat (Ddes_0454), UniProt B8J4A8, EC 2.7.7.4
  sulfate + ATP + H(+) = adenosine 5'-phosphosulfate + diphosphate [RHEA:18133]
  Evidence for the pathway: by sequence model
